7,8-dihydroneopterin triphosphate biosynthesis in Aliivibrio salmonicida (strain LFI1238) (Vibrio salmonicida (strain LFI1238))

Class: Cofactor biosynthesis

Sub-pathway: 7,8-dihydroneopterin triphosphate from GTP
Step 1 of 1: GTP cyclohydrolase 1, gene folE (VSAL_I1933), UniProt B6EGN8, EC 3.5.4.16
  GTP + H2O = 7,8-dihydroneopterin 3'-triphosphate + formate + H(+) [RHEA:17473]
  Evidence for the pathway: by sequence model
